9-cis-Violaxanthin (cpd09434) in ModelSEED biochemistry

formula C40H56O4, charge 0, mass 600.0; SMILES CC(=C/C=C/C(C)=C/C=C/C=C(C)/C=C/C=C(C)/C=C/[C@@]12O[C@]1(C)C[C@@H](O)CC2(C)C)/C=C/[C@@]12O[C@]1(C)C[C@@H](O)CC2(C)C; InChIKey SZCBXWMUOPQSOX-NLNQYMAJSA-N

Synonyms: (3S,3'S,5R,5'R,6S,6'S,9cis)-5,5',6,6'-tetrahydro-5,6:5',6'-diepoxy-beta,beta-carotene-3,3'-diol; 9-c-violaxanthin; 9cViol

KEGG C13433; MetaCyc CPD-7196; ChEBI 35305

Formed in:
- Violaxanthin <=> 9-cis-Violaxanthin (rxn04759)
- 9'-cis-Neoxanthin <=> 9-cis-Violaxanthin (rxn04760, EC 5.3.99.9)
Consumed in:
- O2 + 9-cis-Violaxanthin => Xanthoxin + C25-Epoxy-apo-aldehyde (rxn04762, EC 1.13.11.51)
- O2 + 9-cis-Violaxanthin => 5,6-epoxy-3-hydroxy-12'-apo-beta-caroten-12'-al + 5,6-epoxy-3-hydroxy-9-apo-beta-caroten-9-one (rxn24500, EC 1.14.99.-)